MNXR201550: reaction in the MetaNetX namespace

Reaction: L-homoarginine [side 1] = L-homoarginine [side 2]
Mass and charge balanced. Transport between compartments.

The same reaction in each source database:
- Rhea 71203: L-homoarginine(in) = L-homoarginine(out)
